Protoheme biosynthesis in Mycobacterium sp. (strain MCS)

Class: Porphyrin-containing compound metabolism

Member: Coproporphyrin III ferrochelatase, gene cpfC (Mmcs_2458), UniProt Q1B968, EC 4.99.1.9
  coproporphyrin III + Fe(2+) => Fe-coproporphyrin III + 2 H(+) [RHEA:49572]
  Location: Cytoplasm
  Evidence for the pathway: by sequence model
